Ortholog: vascular endothelial growth factor B
KEGG ortholog K16858
Symbol: VEGFB

Pathways
* MAPK signaling pathway (map04010)
* Ras signaling pathway (map04014)
* Rap1 signaling pathway (map04015)
* Calcium signaling pathway (map04020)
* PI3K-Akt signaling pathway (map04151)
* Focal adhesion (map04510)
* Integrin signaling (map04518)
* Relaxin signaling pathway (map04926)
* AGE-RAGE signaling pathway in diabetic complications (map04933)
* Pathways in cancer (map05200)

Functional classification
* KEGG Orthology (KO) > Brite Hierarchies > Protein families: signaling and cellular processes > Cytokines and neuropeptides
* Cytokines and neuropeptides > Cytokines > Growth factors (RTK binding)

Genes in model organisms
* Homo sapiens (human): VEGFB
* Mus musculus (house mouse): Vegfb
* Rattus norvegicus (rat): Vegfb

Cross-references
* GO: 0005172

References
* Grimmond S et al. Cloning and characterization of a novel human gene related to vascular endothelial growth factor. Genome Res 6:124-31 (1996) PMID:8919691
* Iyer S et al. Crystal structure of human vascular endothelial growth factor-B: identification of amino acids important for receptor binding. J Mol Biol 359:76-85 (2006) doi:10.1016/j.jmb.2006.03.002
